Organism: Homo sapiens
Source: HGNC, mainclass

Members (30):
OR52A1, OR52A4P, OR52A5, OR52B2, OR52B4, OR52B6, OR52D1, OR52E1, OR52E2, OR52E4, OR52E5, OR52E6, OR52E8, OR52H1, OR52I1, OR52I2, OR52J3, OR52K1, OR52K2, OR52L1, OR52L2P, OR52M1, OR52N1, OR52N2, OR52N4, OR52N5, OR52P1, OR52R1, OR52W1, OR52Z1P

Category: Olfactory receptors, family 52